A compound

Reactions:
Plastoquinol + 2 Oxidized plastocyanin + 2 H+ <=> Plastoquinone + 2 this compound + 4 H+ (R03817, EC 7.1.1.6)
Plastoquinol-9 + 2 Oxidized plastocyanin + 2 H+ <=> Plastoquinone-9 + 2 this compound + 4 H+ (R08409, EC 7.1.1.6)
this compound + Oxidized ferredoxin + hn <=> Oxidized plastocyanin + Reduced ferredoxin (R09542, EC 1.97.1.12)

Modules:
Cytochrome b6f complex (M00162)
Photosystem I (M00163)

The compound described above: Reduced plastocyanin
KEGG compound C03025

Cross-references:
PubChem: 5931
